Pathway figure: Unfolded protein response
Paper: Immune regulation of the unfolded protein response at the mucosal barrier in viral infection. Ran Wang, et al. Clin Transl Immunology. 2018;7(4):e1014. PMC5881172, F1
Text mining of the figure suggests these Homo sapiens genes: ATF6, SP2, SP1, XBP1, ATF4
Text mining of the figure suggests these Mus musculus genes: Atf6, Sp2, Sp1, Xbp1, Atf4

Caption: Unfolded protein response. During ER stress, the stress sensors dissociate from GRP78 and transduce signals. Cleaved ATF6 translocates to the nucleus to regulate the expressions of UPR target genes. Activation of IRE1 leads to its phosphorylation and oligomerisation, which induces translation of spliced XBP1 to facilitate protein folding, while long‐term IRE1 activation stimulates RIDD signalling to decrease ER protein folding load. Finally, activation of PERK pathway decreases ER protein load by initiating global translational inhibition through eIF2α. ATF4 gene can escape from the translational suppression and translocate to the nucleus to control expressions of UPR target genes. Moreover, prolonged activation of UPR leads to the expressions of inflammatory genes as shown by the dotted arrows.
